MNXR94968: 3OXOADPt LPAREN ex RPAREN

Reaction: 3-oxoadipate (MNXM716) [side 1] = 3-oxoadipate (MNXM716) [side 2]
Mass and charge balanced. Transport between compartments.

The same reaction in each source database:
- BiGG 3OXOADPt_ex (3OXOADPt LPAREN ex RPAREN): 3-Oxoadipate [periplasm] = 3-Oxoadipate [extracellular]
- BiGG EX_3oxoadp_e (EX 3oxoadp LPAREN e RPAREN): 3-Oxoadipate [model boundary] = 3-Oxoadipate [extracellular]
- ModelSEED rxn12786 (3-oxoadipate transport (e); 3OXOADPt(ex)): 3-Oxoadipate [inside] = 3-Oxoadipate [outside]
